Pathway figure: Membrane protein relocalization driven by Ras-induced lipid and electrical changes
Paper: RESEARCH CHALLENGES IN STAGE III AND IV RAS-ASSOCIATED CANCERS: A Narrative Review of the Complexities and Functions of the Family of RAS Genes and Ras Proteins in Housekeeping and Tumorigenesis. Richard A. McDonald, et al. Biology (Basel). 2025 Aug;14(8). PMC12383533, F6

Caption: Membrane protein relocalization driven by Ras-induced lipid and electrical changes. Activation of Ras alters membrane potential and lipid microdomain composition, disrupting or enabling specific protein–membrane interactions. This figure shows how phospholipid-binding proteins such as phosphatidylethanolamine-binding protein 1 (PEBP1) can translocate from the cytosol to the plasma membrane in response to these biophysical changes. Proteins in this class, including Annexin-like molecules, may be guided by lipid dynamics and electric gradients, influencing pathways involved in mitogenic signaling or suppression. GTP: guanosine triphosphate. Color coding of the lipid bilayer: Orange circles represent general phospholipids that form the bilayer. Dark blue circles indicate negatively charged phospholipids (e.g., phosphatidylserine), light blue circles denote neutral phospholipids (e.g., phosphatidylethanolamine), and green circles mark positively charged or zwitterionic lipid interactions critical to domain stability and protein targeting. Black arrows within the bilayer indicate Ras-driven reorganization and translocation processes
